L-dopa(out) + L-phenylalanine(in) = L-dopa(in) + L-phenylalanine(out)
Rhea reaction RHEA:71439

Participants:
- L-dopa [L-dopa zwitterion] (outside): CHEBI:57504; formula C9H11NO4, charge 0; SMILES [NH3+][C@@H](Cc1ccc(O)c(O)c1)C(=O)[O-]
- L-phenylalanine [L-phenylalanine zwitterion] (inside): CHEBI:58095; formula C9H11NO2, charge 0; SMILES [NH3+][C@@H](Cc1ccccc1)C(=O)[O-]
- L-dopa [L-dopa zwitterion] (inside): CHEBI:57504; formula C9H11NO4, charge 0; SMILES [NH3+][C@@H](Cc1ccc(O)c(O)c1)C(=O)[O-]
- L-phenylalanine [L-phenylalanine zwitterion] (outside): CHEBI:58095; formula C9H11NO2, charge 0; SMILES [NH3+][C@@H](Cc1ccccc1)C(=O)[O-]
Reaction SMILES (left to right): [NH3+][C@@H](CC1=CC=C(O)C(O)=C1)C(=O)[O-].[NH3+][C@@H](CC1=CC=CC=C1)C(=O)[O-]>>[NH3+][C@@H](CC1=CC=C(O)C(O)=C1)C(=O)[O-].[NH3+][C@@H](CC1=CC=CC=C1)C(=O)[O-]
Status: approved, transport across a membrane, chemically balanced.

Enzymes curated in Swiss-Prot (9 proteins, 5 organisms):
- Mus musculus (Mouse): Slc7a8, Large neutral amino acids transporter small subunit 2 (Q9QXW9; by similarity); Slc7a5, Large neutral amino acids transporter small subunit 1 (Q9Z127; experimental; PMID:11011012)
- Rattus norvegicus (Rat): Slc7a5, Large neutral amino acids transporter small subunit 1 (Q63016; experimental; PMID:11901210); Slc7a8, Large neutral amino acids transporter small subunit 2 (Q9WVR6; curator inference; PMID:15200428)
- Homo sapiens (Human): SLC7A5, Large neutral amino acids transporter small subunit 1 (Q01650; by similarity); SLC7A8, Large neutral amino acids transporter small subunit 2 (Q9UHI5; by similarity)
- Oryctolagus cuniculus (Rabbit): SLC7A5, Large neutral amino acids transporter small subunit 1 (Q7YQK4; by similarity); SLC7A8, Large neutral amino acids transporter small subunit 2 (Q9N1Q4; by similarity)
- Pongo abelii (Sumatran orangutan) (Pongo pygmaeus abelii): SLC7A8, Large neutral amino acids transporter small subunit 2 (Q5RAE3; by similarity)

Literature: PMID:11011012, PMID:11901210, PMID:15200428
